RHEA:61152: myricetin 3-O-[beta-D-glucosyl-(1->2)-alpha-L-rhamnoside] + (E)-caffeoyl-CoA = myricetin 3-O-[(6-O-(E)-caffeoyl-beta-D-glucosyl)-(1->2)-alpha-L-rhamnoside] + CoA

Left side:
- myricetin 3-O-[beta-D-glucosyl-(1->2)-alpha-L-rhamnoside] [myricetin 3-O-[β-D-glucosyl-(1→2)-α-L-rhamnoside](1−)]: CHEBI:144429; formula C27H29O17, charge -1; SMILES C[C@@H]1O[C@@H](Oc2c(-c3cc(O)c(O)c(O)c3)oc3cc([O-])cc(O)c3c2=O)[C@H](O[C@@H]2O[C@H](CO)[C@@H](O)[C@H](O)[C@H]2O)[C@H](O)[C@H]1O
- (E)-caffeoyl-CoA [trans-caffeoyl-CoA(4−)]: CHEBI:87136; formula C30H38N7O19P3S, charge -4; SMILES CC(C)(COP(=O)([O-])OP(=O)([O-])OC[C@H]1O[C@@H](n2cnc3c(N)ncnc32)[C@H](O)[C@@H]1OP(=O)([O-])[O-])[C@@H](O)C(=O)NCCC(=O)NCCSC(=O)/C=C/c1ccc(O)c(O)c1
Right side:
- myricetin 3-O-[(6-O-(E)-caffeoyl-beta-D-glucosyl)-(1->2)-alpha-L-rhamnoside] [myricetin 3-O-[(6-O-caffeoyl-β-D-glucosyl)-(1→2)-α-L-rhamnoside](1−)]: CHEBI:144428; formula C36H35O20, charge -1; SMILES C[C@@H]1O[C@@H](Oc2c(-c3cc(O)c(O)c(O)c3)oc3cc([O-])cc(O)c3c2=O)[C@H](O[C@@H]2O[C@H](COC(=O)/C=C/c3ccc(O)c(O)c3)[C@@H](O)[C@H](O)[C@H]2O)[C@H](O)[C@H]1O
- CoA [coenzyme A(4−)]: CHEBI:57287; formula C21H32N7O16P3S, charge -4; SMILES CC(C)(COP(=O)([O-])OP(=O)([O-])OC[C@H]1O[C@@H](n2cnc3c(N)ncnc32)[C@H](O)[C@@H]1OP(=O)([O-])[O-])[C@@H](O)C(=O)NCCC(=O)NCCS
Reaction SMILES (left to right): C[C@@H]1O[C@@H](O/C2=C(\C3=CC(O)=C(O)C(O)=C3)OC3=C(C2=O)C(O)=CC([O-])=C3)[C@H](O[C@@H]2O[C@H](CO)[C@@H](O)[C@H](O)[C@H]2O)[C@H](O)[C@H]1O.CC(C)(COP(=O)([O-])OP(=O)([O-])OC[C@H]1O[C@@H](N2C=NC3=C2N=CN=C3N)[C@H](O)[C@@H]1OP(=O)([O-])[O-])[C@@H](O)C(=O)NCCC(=O)NCCSC(=O)/C=C/C1=CC(O)=C(O)C=C1>>C[C@@H]1O[C@@H](O/C2=C(\C3=CC(O)=C(O)C(O)=C3)OC3=C(C2=O)C(O)=CC([O-])=C3)[C@H](O[C@@H]2O[C@H](COC(=O)/C=C/C3=CC=C(O)C(O)=C3)[C@@H](O)[C@H](O)[C@H]2O)[C@H](O)[C@H]1O.CC(C)(COP(=O)([O-])OP(=O)([O-])OC[C@H]1O[C@@H](N2C=NC3=C2N=CN=C3N)[C@H](O)[C@@H]1OP(=O)([O-])[O-])[C@@H](O)C(=O)NCCC(=O)NCCS
Status: approved, chemically balanced.

Enzymes curated in Swiss-Prot (2 proteins, 1 organisms):
- Crocosmia x crocosmiiflora (Montbretia) (Crocosmia aurea x Crocosmia pottsii): AT2, Myricetin 3-O-glucosyl 1,2-rhamnoside 6'-O-caffeoyltransferase AT2 (A0A2Z5CVK5; physiological direction left-to-right; experimental; PMID:29967287); AT1, Myricetin 3-O-glucosyl 1,2-rhamnoside 6'-O-caffeoyltransferase AT1 (A0A2Z5CVQ4; physiological direction left-to-right; experimental; PMID:29967287)

Literature: PMID:29967287
